# C1x-C2x:*-*:C1y+C2y-C2x+C2y; C1y-C2x:O1a-*:C1x+C1y-C2x+C1y
KEGG reaction class RC02072 (atom-type changes at the reaction centre, the different atoms and the matched atoms)

Substrate-product pairs
  7alpha,12alpha-Dihydroxy-3-oxochol-4-enoate / 12alpha-Hydroxy-3-oxochola-4,6-dienoate
  7alpha,12alpha-Dihydroxy-3-oxochol-4-en-24-oyl-CoA / 12alpha-Hydroxy-3-oxochola-4,6-dien-24-oyl-CoA
  7alpha-Hydroxy-3-oxochol-4-en-24-oyl-CoA / 3-Oxochola-4,6-dien-24-oyl-CoA

Reactions
  7alpha,12alpha-Dihydroxy-3-oxochol-4-enoate <=> 12alpha-Hydroxy-3-oxochola-4,6-dienoate + H2O (R07318)
  7alpha,12alpha-Dihydroxy-3-oxochol-4-en-24-oyl-CoA <=> 12alpha-Hydroxy-3-oxochola-4,6-dien-24-oyl-CoA + H2O (R11565)
  7alpha-Hydroxy-3-oxochol-4-en-24-oyl-CoA <=> 3-Oxochola-4,6-dien-24-oyl-CoA + H2O (R11566)

Orthologs
  bile-acid 7alpha-dehydratase [EC:4.2.1.106] (K15872)
